hsa-miR-222-5p
Homo sapiens, DIANA-TarBase

Experimentally supported targets (156):
ADGRD1 AFF4 AGPS ALDH1A1 APOBEC3D ARHGAP5 ARMCX3 ASXL1 ATP2A2 BACH1 BAP1 BCAT1 BCL2L13 BIRC6 BLOC1S6 BTRC C1GALT1 CALM3 CALU CASD1 CBLL1 CBX5 CCPG1 CD151 CD44
CDC25A CDCP1 CDK5R1 CELF1 CELF2 CHORDC1 CRKL CUL5 CYLD DCAF16 DCTN4 DDIT4 DNAH14 DPM1 DRAM1 DUSP2 EAF1 ELMO2 EMC1 ENSG00000255103 ESYT1 FAM135A FAM168B FBXO3 GDI1
GNA12 GOLGB1 GPCPD1 GPD2 GPR107 GREM1 H3C10 H3C4 H3C7 HID1 HLA-B HLA-C HNRNPA2B1 HNRNPH1 IGFBP4 ILDR2 ITGA5 KIF23 KLC1 KLF3 KPNA6 KRT10 LRIG1 MAPK1 MAPRE1
MCL1 MED13 MED17 MKI67 MORF4L2 MTHFD2 MYL12B MYO10 NDUFA12 NFIX NFS1 NHLRC2 NKX6-1 NOC3L NPAS2 NPTN NR3C1 NSD1 NSD3 NUSAP1 PAPOLA PCGF5 PCLO PFKP PIK3C2A
PIKFYVE PNRC1 POLR3A PRKCB PRKDC PRRC2C PRUNE1 PSMA2 QSER1 RAB6A RABGAP1 RABGEF1 RAD9A RALGPS2 RARA RBM18 RBM47 RELCH RIC1 RUNX1 SAMTOR SASH1 SERINC1 SERPINE2 SGK1
SH3GLB1 SLC2A3 SLC35E2B SLC7A11 SON SOS2 SPARCL1 STRIP2 TAF15 TAOK1 THADA TKT TMEM131L TMEM59 TNRC6A TOB1 TOMM70 TP53INP1 TRAF4 TRAM1 TSPAN14 TUSC1 UBE2W UNC5C VMA21
WDR1 XPOT ZBTB4 ZNF140 ZNF286A ZNF462
